Type: synthetic organic, approved drug

Targets:
- BLK proto-oncogene, Src family tyrosine kinase [BLK] (inhibitor, inhibition; pIC50 6.0; human; PMID 26641137)
- BMX non-receptor tyrosine kinase [BMX] (inhibitor, inhibition; pIC50 7.3; human; PMID 26641137)
- Bruton tyrosine kinase [BTK] (inhibitor, inhibition, selective; pEC50 8.0; human)
- Bruton tyrosine kinase [BTK] (inhibitor, inhibition, selective; pIC50 8.3; human; PMID 26641137)
- epidermal growth factor receptor [EGFR] (inhibitor, inhibition; pIC50 6.0; human; PMID 26641137)
- erb-b2 receptor tyrosine kinase 2 [ERBB2] (inhibitor, inhibition; pIC50 6.0; human; PMID 26641137)
- erb-b2 receptor tyrosine kinase 4 [ERBB4] (inhibitor, inhibition; pIC50 7.8; human; PMID 26641137)
- FYN proto-oncogene, Src family tyrosine kinase [FYN] (inhibitor, inhibition; pEC50 6.0; human)
- IL2 inducible T cell kinase [ITK] (inhibitor, inhibition; pIC50 6.0; human; PMID 26641137)
- Janus kinase 3 [JAK3] (inhibitor, inhibition; pIC50 6.0; human; PMID 26641137)
- LCK proto-oncogene, Src family tyrosine kinase [LCK] (inhibitor, inhibition; pEC50 6.0; human)
- LYN proto-oncogene, Src family tyrosine kinase [LYN] (inhibitor, inhibition; pEC50 6.0; human)
- LYN proto-oncogene, Src family tyrosine kinase [LYN] (inhibitor, inhibition; pIC50 6.0; human; PMID 26641137)
- SRC proto-oncogene, non-receptor tyrosine kinase [SRC] (inhibitor, inhibition; pEC50 6.0; human)
- tec protein tyrosine kinase [TEC] (inhibitor, inhibition; pIC50 7.0; human; PMID 26641137)
- TXK tyrosine kinase [TXK] (inhibitor, inhibition; pIC50 6.4; human; PMID 26641137)

Ligand: acalabrutinib